# Platelet_Adhesion
Type: phenotype
Organism: Homo sapiens
Identifier: SIGNOR-PH137

Curated causal relations that act on it:
1. AIIB/b3 integrin (complex: ITGB3, ITGA2B) up-regulates Platelet_Adhesion (phenotype) (indirect).
  Evidence (PMID 25297919; Homo sapiens, blood platelet): VWF binding to GPIb-IX-V induces platelet activation, converting the major integrin αIIbβ3 from a low affinity to a high affinity receptor capable of engaging the C4 domain of VWF. This last step is essential for stable adhesion